Pathway figure: Triple-negative breast cancer: understanding Wnt signaling in drug resistance
Paper: Triple-negative breast cancer: understanding Wnt signaling in drug resistance. Parnaz Merikhian, et al. Cancer Cell Int. 2021;21:419. PMC8353874, F2
Possible Homo sapiens genes, matched automatically to the figure's text: EGFR, CTNNB1, GATA6, EGF, GRB2, PTEN, ZEB1, MTOR, MUC1, CDH1, TWIST2, TWIST1, STAT3

Caption: Cross-talk of the Wnt/β-catenin pathway with the RTK family receptors and its role in the induction of EMT. The Wnt/β-catenin and EGFR signaling pathways, on the binding of specific ligands, can activate each other. The binding of Wnt ligands with FZD receptors transactivates EGFR signaling by MMP-mediated release of EGF ligands. In turn, EGFR signaling transactivates the Wnt/β-catenin pathway through the PI3K/Akt and Ras/Raf/MEK/Erk signaling cascades. Akt can induce β-catenin by triggering its nuclear translocation or blocking GSK-3β activities. PTEN, which acts as a tumor suppressor and inhibits the activation of Akt, also negatively regulates β-catenin nuclear translocation. In addition, the aberrant activation of the EGFR pathway leads to an increase in free β-catenin accumulation in the cytoplasm through inducing dissociation from α-catenin. Several cell signaling pathways induce the expression of EMT-inducing transcription factors such as ZEB, SNAIL, and TWIST to push the tumor cells toward proliferation and metastasis. Moreover, the binding of several growth factors and cytokines to their receptors acts to induce the phosphorylation and activation of JAKs and activator of transcription proteins (STATs); STAT3/5 dimers stimulate the transcription of genes encoding EMT transcription factors, anti-apoptotic and survival proteins. In addition, in response to stimuli, such as TNF-α, the IKK complex is activated, resulting in phosphorylation of IKB and its degradation by the proteasome, and allowing the translocation of NF-κB into the nucleus
